# transcription initiation factor TFIID subunit 8
KEGG ortholog K14649
Symbol: TAF8

## Pathways
Basal transcription factors (map03022)

## Diseases
Neurodevelopmental disorder with structural brain abnormalities (H02470)

## Functional classification
KEGG Orthology (KO) > Brite Hierarchies > Protein families: genetic information processing > Transcription machinery
Transcription machinery > Eukaryotic type > RNA polymerase II system > Basal transcription factors > TFIID

## Genes in model organisms
Homo sapiens (human): TAF8
Mus musculus (house mouse): Taf8
Drosophila melanogaster (fruit fly): sa, Taf8
Caenorhabditis elegans (nematode): taf-8
Saccharomyces cerevisiae (budding yeast): TAF8
Arabidopsis thaliana (thale cress): AT1G31240, AT3G02160, TAF8, AT5G15570
Rattus norvegicus (rat): Taf8l1, Taf8
Danio rerio (zebrafish): taf8
Oryza sativa japonica (Japanese rice): 4333405, 9270043

## Cross-references
GO: 0016251

## References
Sanders SL and Weil PA. Identification of two novel TAF subunits of the yeast Saccharomyces cerevisiae TFIID complex. J Biol Chem 275:13895-900 (2000) doi:10.1074/jbc.275.18.13895
Guermah M et al. The TBN protein, which is essential for early embryonic mouse development, is an inducible TAFII implicated in adipogenesis. Mol Cell 12:991-1001 (2003) doi:10.1016/S1097-2765(03)00396-4
